Organism: Escherichia coli K-12 MG1655
EC: 2.5.1.48
Location: Cytoplasm
General function: Involved in pyridoxal phosphate binding
Specific function: O(4)-succinyl-L-homoserine + L-cysteine = L- cystathionine + succinate

Reactions:
O-Phosphorylhomoserine + Selenocysteine <=> Selenocystathionine + Phosphate

Metabolites:
2-Ketobutyric acid; Acetic acid; Ammonia; Cystathionine; Cysteine-S-sulfate; Hydrogen ion; Hydrogen sulfide; L-Cystathionine; L-Cysteine; L-Homocysteine; O-Acetylserine; O-Succinyl-L-homoserine; Phosphate; Selenocystathionine; Selenocysteine; Succinic acid; Thiosulfate; Water

Gene Ontology:
Function: binding; catalytic activity; cofactor binding; pyridoxal phosphate binding
Process: cellular amino acid and derivative metabolic process; cellular amino acid metabolic process; cellular metabolic process; metabolic process

References:
PMID 9278503, PMID 9843488, PMID 6361020, PMID 16738553, PMID 3307782, PMID 8346018

Protein: Cystathionine gamma-synthase (metB, b3939, UniProt P00935); also called CGS, O-succinylhomoserine (thiol)-lyase